Phosphatidylethanolamine biosynthesis in Mycobacterium ulcerans (strain Agy99)

Class: Phospholipid metabolism

Sub-pathway: phosphatidylethanolamine from CDP-diacylglycerol
Step 2 of 2: Phosphatidylserine decarboxylase proenzyme, gene psd (MUL_1386), UniProt A0PNL2, EC 4.1.1.65
  a 1,2-diacyl-sn-glycero-3-phospho-L-serine + H(+) = a 1,2-diacyl-sn-glycero-3-phosphoethanolamine + CO2 [RHEA:20828]
  Cofactors: pyruvate
  Location: Cell membrane; Peripheral membrane protein
  Function: Catalyzes the formation of phosphatidylethanolamine (PtdEtn) from phosphatidylserine (PtdSer).
  Evidence for the pathway: by sequence model
